A KEGG ortholog group

Pathways:
Cornified envelope formation (map04382)

Diseases:
Uncombable hair syndrome (H01796)

Functional classification:
KEGG Orthology (KO) > Brite Hierarchies > Protein families: signaling and cellular processes > Cytoskeleton proteins
Cytoskeleton proteins > Eukaryotic cytoskeleton proteins > Intermediate filaments > Intermediate filament-binding proteins

Name of this ortholog: trichohyalin
KEGG ortholog K18626
Symbol: TCHH

Genes in model organisms:
Homo sapiens (human): TCHH
Mus musculus (house mouse): Tchh
Rattus norvegicus (rat): Tchh

References:
Lee SC et al. The structure of human trichohyalin. Potential multiple roles as a functional EF-hand-like calcium-binding protein, a cornified cell envelope precursor, and an intermediate filament-associated (cross-linking) protein. J Biol Chem 268:12164-76 (1993) PMID:7685034
